2-ethynylpyrene
Homo sapiens, Comparative Toxicogenomics Database, MeSH C535034

Interactions in context:
- 2-ethynylpyrene binds to and results in decreased activity of CYP1B1 protein (PMID 19563207)
